Med1: innate immunity interactions
Curated in InnateDB. Organism: Mus musculus.

- Dapk1 interacts with Med1 (physical association; Dapk1 dna). chromatin immunoprecipitation assay, fibroblast, embryonic fibroblast cell line, PMID 18339625
- Gata1 interacts with Med1 (physical association). pull down, PMID 11724781
- Gata3 interacts with Med1 (physical association). pull down, PMID 11724781
- Gata4 interacts with Med1 (physical association). pull down, PMID 11724781
- Gata6 interacts with Med1 (physical association). pull down, PMID 11724781
- Med1 interacts with Cebpb (physical association). anti bait coimmunoprecipitation, fibroblast, embryonic fibroblast cell line, PMID 18339625; affinity chromatography technology, PMID 18339625
- Med1 interacts with Cidea (physical association; Cidea dna). chromatin immunoprecipitation assay, brown adipose tissue, PMID 25644604
- Med1 interacts with Fabp4 (physical association; Fabp4 dna). chromatin immunoprecipitation assay, brown adipose tissue, PMID 25644604
- Med1 interacts with Ppara (physical association; Ppara dna). chromatin immunoprecipitation assay, brown adipose tissue, PMID 25644604
- Med1 interacts with Ppargc1a (physical association). chromatin immunoprecipitation assay, brown adipose tissue, PMID 25644604
- Med1 interacts with Ucp1 (physical association; Ucp1 dna). chromatin immunoprecipitation assay, brown adipose tissue, PMID 25644604
- Prdm16 interacts with Med1 (physical association). anti tag coimmunoprecipitation, brown adipose tissue, PMID 25644604